Pathway figure: Molecular toll-like receptors (TLRs) of the human gastrointestinal (GI) tract which act as sensors and are the first responders in the major pathway by which the immune system detects infection or damaged tissue
Paper: Colon-targeted delivery of live bacterial cell biotherapeutics including microencapsulated live bacterial cells. Satya Prakash, et al. Biologics. 2008 Sep;2(3):355-378. PMC2721377, F1
Candidate Homo sapiens genes, from OCR of the figure and alias matching: TLR2, LTA, CD14, TLR4, TLR5, JUN

Caption: Schematic representation of molecular toll-like receptors (TLRs) of the human gastrointestinal (GI) tract which act as sensors and are the first responders in the major pathway by which the immune system detects infection or damaged tissue. Their biological function makes them attractive targets for designing various biotherapeutic molecules for such disorders as inflammation, infections, autoimmunity, allergies and cancer.
